Regulator: HIR3
Species: Saccharomyces cerevisiae S288C
Database: Saccharomyces Genome Database
Regulator gene: YJR140C, Hir3p

Targets (9):
- ADK1 (YDR226W), adenylate kinase ADK1: microarray RNA expression level
- CYC7 (YEL039C), cytochrome c isoform 2: microarray RNA expression level
- CLB1 (YGR108W), B-type cyclin CLB1: microarray RNA expression level
- AYR1 (YIL124W), acylglycerone-phosphate reductase: microarray RNA expression level
- PTR2 (YKR093W), Ptr2p: microarray RNA expression level
- YLR162W, uncharacterized protein: microarray RNA expression level
- FRE4 (YNR060W), ferric-chelate reductase: microarray RNA expression level
- FAA1 (YOR317W), long-chain fatty acid-CoA ligase FAA1: microarray RNA expression level
- FIT2 (YOR382W), Fit2p: microarray RNA expression level
